# CatR regulon

Organism: Pseudomonas putida S16
Source: CollecTF

Repressed targets (1):
Operon PPS_3181 to PPS_3179
  - PPS_3179

Targets with both effects (2):
Operon PPS_3181 to PPS_3179
  - PPS_3181: site GCAGACCCTTGTGGTATTGCGTGTTC at NC_015733.1:3574781-3574806, Beta-gal reporter assay, DNAse footprinting, EMSA, Site directed mutagenesis, Visual sequence inspection, PMID 9573187; site CTCCATCAGACCTCCAGGGTATGGTGGGAGATTCATTCGATATTGGACGGCTATCAGG at NC_015733.1:3574982-3575039, DNAse footprinting, EMSA, Premethylation interference footprinting, PMID 1447146; site TCCATCAGACCTCCAGGGTATGGTGGGAGATTCATTCGATATTGGACGGC at NC_015733.1:3574989-3575038, Ad-hoc qualitative phenotype observation, Beta-gal reporter assay, DNAse footprinting, EMSA, PMID 7809047
  - PPS_3180

Regulator gene: F8G324
